Left side:
- a ganglioside GM3 [α-N-acetylneuraminyl-(2→3)-β-D-galactosyl-(1→4)-β-D-glucosyl-(1↔1)-ceramide(1−)]: CHEBI:79210; formula C27H43N2O21R2, charge -1; SMILES *C(=O)N[C@@H](CO[C@@H]1O[C@H](CO)[C@@H](O[C@@H]2O[C@H](CO)[C@H](O)[C@H](O[C@]3(C(=O)[O-])C[C@H](O)[C@@H](NC(C)=O)[C@H]([C@H](O)[C@H](O)CO)O3)[C@H]2O)[C@H](O)[C@H]1O)[C@@H](*)O
- H2O [water]: CHEBI:15377; formula H2O, charge 0; SMILES O
Right side:
- N-acetyl-alpha-neuraminosyl-(2->3)-beta-D-galactosyl-(1->4)-D-glucose [α-N-acetylneuraminosyl-(2→3)-β-D-galactosyl-(1→4)-D-glucose(1−)]: CHEBI:156068; formula C23H38NO19, charge -1; SMILES CC(=O)N[C@H]1[C@H]([C@H](O)[C@H](O)CO)O[C@@](O[C@H]2[C@@H](O)[C@@H](CO)O[C@@H](O[C@H]3[C@H](O)[C@@H](O)C(O)O[C@@H]3CO)[C@@H]2O)(C(=O)[O-])C[C@@H]1O
- an N-acyl-sphingoid base [N-acylsphingoid]: CHEBI:83273; formula C4H7NO3R2, charge 0; SMILES [1*][C@@H](O)[C@H](CO)NC([2*])=O
Reaction SMILES (left to right): *C(=O)N[C@@H](CO[C@@H]1O[C@H](CO)[C@@H](O[C@@H]2O[C@H](CO)[C@H](O)[C@H](O[C@]3(C(=O)[O-])C[C@H](O)[C@@H](NC(C)=O)[C@]([H])([C@H](O)[C@H](O)CO)O3)[C@H]2O)[C@H](O)[C@H]1O)[C@@H](*)O.[H]O[H]>>[H][C@@]1([C@H](O)[C@H](O)CO)O[C@@](O[C@H]2[C@@H](O)[C@@H](CO)O[C@@H](O[C@H]3[C@H](O)[C@@H](O)C(O)O[C@@H]3CO)[C@@H]2O)(C(=O)[O-])C[C@H](O)[C@H]1NC(C)=O.[1*][C@@H](O)[C@H](CO)NC([2*])=O
Status: approved, chemically balanced.

Enzymes curated in Swiss-Prot (1 proteins, 1 organisms):
- Rhodococcus equi (strain 103S) (Prescottella equi): REQ_38260, Endoglycoceramidase I (A0A3S5YBC7; physiological direction left-to-right; experimental; PMID:28179425)

Literature: PMID:28179425

These participants make up RHEA:65540: a ganglioside GM3 + H2O = N-acetyl-alpha-neuraminosyl-(2->3)-beta-D-galactosyl-(1->4)-D-glucose + an N-acyl-sphingoid base
Gene Ontology function: GO:0047876 endoglycosylceramidase activity
Specific form of: an oligoglycosyl-(1->4)-beta-D-glucosyl-(1<->1)-ceramide + H2O = an oligoglycosyl-(1->4)-D-glucose + an N-acyl-sphingoid base (RHEA:22288)
General form of 1 reaction(s):
- a ganglioside GM3 (d18:1(4E)) + H2O = N-acetyl-alpha-neuraminosyl-(2->3)-beta-D-galactosyl-(1->4)-D-glucose + an N-acylsphing-4-enine (RHEA:86911)
